EC 4.99.1.2: alkylmercury lyase

Reaction catalysed:
- an alkylmercury + H(+) = an alkane + Hg(2+)
Other names: organomercurial lyase; organomercury lyase
Comments:
- Acts on CH3Hg(+) and a number of other alkylmercury compounds, in the presence of cysteine or other thiols, liberating mercury as a mercaptide.
Class: Lyases (EC 4.-.-.-) > Other lyases (EC 4.99.-.-) > Other lyases (EC 4.99.1.-)
Rhea reactions: an alkylmercury + H(+) = an alkane + Hg(2+) (RHEA:18777)

Swiss-Prot proteins (10 in 10 organisms):
- Bacillus cereus: merB1 (P16172)
- Clostridium butyricum: merB (P62224)
- Escherichia coli: merB (P77072)
- Klebsiella pneumoniae: merB (P62225)
- Pseudomonas putida (Arthrobacter siderocapsulatus): merB (Q8G9P0)
- Rhizobium meliloti (Ensifer meliloti) (Sinorhizobium meliloti): merB (Q91UN2)
- Serratia marcescens: merB (P08664)
- Staphylococcus aureus: merB (P08653)
- Staphylococcus epidermidis (strain ATCC 12228 / FDA PCI 1200): merB (Q8CU52)
- Streptomyces lividans: merB (P30342)
